MNXR179495: RXN-7651

Reaction: luteolin + NADP(+) = O2 + NADPH + apigenin
Not balanced or not checked.
Compounds:
- luteolin (MNXM1086; chebi:57545), C15H9O6, charge -1, SMILES O=C1C=C(C2=CC(O)=C(O)C=C2)OC2=CC([O-])=CC(O)=C12
- NADP(+) (MNXM5; chebi:58349), C21H25N7O17P3, charge -3, SMILES NC(=O)C1=CC=C[N+]([C@@H]2O[C@H](COP(=O)([O-])OP(=O)([O-])OC[C@H]3O[C@@H](N4C=NC5=C4N=CN=C5N)[C@H](OP(=O)([O-])[O-])[C@@H]3O)[C@@H](O)[C@H]2O)=C1
- O2 (MNXM735438; chebi:15379), O2, charge 0, SMILES O=O
- NADPH (MNXM738702; chebi:57783), C21H26N7O17P3, charge -4, SMILES NC(=O)C1=CN([C@@H]2O[C@H](COP(=O)([O-])OP(=O)([O-])OC[C@H]3O[C@@H](N4C=NC5=C4N=CN=C5N)[C@H](OP(=O)([O-])[O-])[C@@H]3O)[C@@H](O)[C@H]2O)C=CC1
- apigenin (MNXM879; chebi:58470), C15H9O5, charge -1, SMILES O=C1C=C(C2=CC=C(O)C=C2)OC2=C1C(O)=CC([O-])=C2

The same reaction in each source database:
- ModelSEED rxn30912 (RXN-7651; reac_949): NADPH + O2 + Apigenin = NADP + Luteolin
